A biochemical reaction

Equation
Propane-1,2-diol + NAD+ <=> (S)-Lactaldehyde + NADH + H+

Compounds
  NAD+ (C00003, C21H28N7O14P2)
  NADH (C00004, C21H29N7O14P2)
  H+ (C00080, H)
  (S)-Lactaldehyde (C00424, C3H6O2)
  Propane-1,2-diol (C00583, C3H8O2)

Substrate-product pairs
  NAD+ / NADH (RC00001)
  (S)-Lactaldehyde / Propane-1,2-diol (RC00099)

Pathways
  Propanoate metabolism (map00640)
  Metabolic pathways (map01100)

The reaction described above: propane-1,2-diol:NAD+ oxidoreductase
KEGG reaction R02257

Enzymes
  lactaldehyde reductase (EC 1.1.1.77)

Orthologs
  lactaldehyde reductase (fucO, K00048): E. coli fucO
